MNXR171481: reaction in the MetaNetX namespace

Reaction: N(6),N(6)-dimethyl-L-lysyl(27)-[histone H3] (MNXM1091101) + S-adenosyl-L-homocysteine (MNXM1102167) = N(6)-methyl-L-lysyl(27)-[histone H3] (MNXM1091106) + S-adenosyl-L-methionine (MNXM1363767)
Not balanced or not checked.

The same reaction in each source database:
- Rhea 60300: N(6)-methyl-L-lysyl(27)-[histone H3] + S-adenosyl-L-methionine = N(6),N(6)-dimethyl-L-lysyl(27)-[histone H3] + S-adenosyl-L-homocysteine + H(+)
